POLYDACTYLY, PREAXIAL II (disorder)
Organism: Homo sapiens
Source: DisGeNet, disease

Members (2):
LMBR1, SHH